1,2-dioleoyloxy-3-(trimethylammonium)propane
Homo sapiens, Comparative Toxicogenomics Database, MeSH C070046

Interactions in context:
- [1,2-oleoylphosphatidylcholine co-treated with 1,2-dioleoyloxy-3-(trimethylammonium)propane] binds to SOD1 protein (PMID 29649360)
- [1,2-oleoylphosphatidylcholine co-treated with 1,2-dioleoyloxy-3-(trimethylammonium)propane] promotes the reaction [SOD1 protein binds to SOD1 protein] (PMID 29649360)

Effects on cell and tissue processes:
- [1,2-oleoylphosphatidylcholine co-treated with 1,2-dioleoyloxy-3-(trimethylammonium)propane] promotes the reaction [[SOD1 protein binds to SOD1 protein] which results in increased positive regulation of amyloid fibril formation] (PMID 29649360)
- [1,2-oleoylphosphatidylcholine co-treated with 1,2-dioleoyloxy-3-(trimethylammonium)propane] promotes the reaction [[SOD1 protein binds to SOD1 protein] which results in increased positive regulation of protein oligomerization] (PMID 29649360)
